# ydaO-yuaA regulon

Organism: Mycobacterium smegmatis str. MC2 155
Source: RegPrecise 3
Regulator type: RNA regulatory element
Size: 1 genes in 1 operons
Method: comparative genomics reconstruction; positions are relative to the first gene's start codon

Regulated operons:
Operon rpfA
  Element: CGCCGGTAGCGCCGA... at -216 (score 58.6)
  rpfA (MSMEG_5700): Probable resuscitation-promoting factor RpfA

Biological process: Osmotic stress response; Cell wall metabolism
Regulator family: RF00379
Regulog: ydaO-yuaA - Mycobacteriaceae
